Causal activity model. Organism: Danio rerio.

1. activity of hes4 [PMID 36578958]
   is causally upstream of or within bone mineralization [PMID 36578958]

2. activity of hes4 [PMID 36578958]
   is causally upstream of or within cranial skeletal system development [PMID 36578958]

3. activity of hes1 [PMID 36578958]
   is causally upstream of or within cranial skeletal system development [PMID 36578958]

4. activity of jag1b [PMID 36578958]
   is causally upstream of or within cranial skeletal system development [PMID 36578958]

5. activity of hes4 [PMID 36578958]
   is causally upstream of or within dorsal/ventral pattern formation [PMID 36578958]

6. activity of hes1 [PMID 36578958]
   is causally upstream of or within dorsal/ventral pattern formation [PMID 36578958]

7. activity of jag1b [PMID 36578958]
   is causally upstream of or within dorsal/ventral pattern formation [PMID 36578958]

Gene products: hes1, hes4, jag1b

Model: cranial skeletal system development enabled by her9, her6, jag1b (D. rerio)